A KEGG organism pathway
Organism: Homo sapiens (human) (Eukaryotes > Animals > Mammals > Primates)

Interactions and regulation:
Key: -> activation, -| inhibition, => induced expression, =| repressed expression, --- binding, -+- dissociation, ..> indirect effect, -/- lost interaction, ... state change.
CRB1/CRB2 --- CRB1/CRB2
CDH1 --- CDH1
PARD3 --- PARD6A/PARD6G/PARD6B
PARD6A/PARD6G/PARD6B --- PRKCI/PRKCZ
PATJ --- PALS1
PALS1 --- AMOT
AMOT --- YAP1/WWTR1
WTIP/AJUBA/LIMD1 -| SAV1; LATS2/LATS1
LATS2/LATS1 -| YAP1/WWTR1 (phosphorylation)
the complex of LLGL2/LLGL1 + SCRIB + DLG1 group (DLG1, DLG2, DLG3, DLG4, DLG5) -| YAP1/WWTR1 (indirect effect)
the complex of WWC1 + NF2 + FRMD6/FRMD1 -> STK3 (indirect effect)
STK3 -> LATS2/LATS1; MOB1A/MOB1B (phosphorylation)
FBXW11/BTRC -| YAP1/WWTR1
CSNK1D/CSNK1E/TPTEP2-CSNK1E -| YAP1/WWTR1
the complex of YAP1/WWTR1 + TP73 => BBC3
the complex of YAP1/WWTR1 + TEAD1 group (TEAD1, TEAD4, TEAD3, TEAD2) => CCN2; GLI2
TGFB1/TGFB2/TGFB3 -> TGFBR1/TGFBR2
TGFBR1/TGFBR2 -> SMAD2/SMAD3 (phosphorylation)
SMAD2/SMAD3 -> BMPR1A/BMPR1B/BMPR2; SMAD1 (phosphorylation)
SMAD2/SMAD3 --- SMAD4
BMPR1A/BMPR1B/BMPR2 -> SMAD1 (phosphorylation)
SMAD1 --- SMAD4
the complex of SMAD7 + YAP1 -| TGFBR1/TGFBR2; SMAD2/SMAD3
RASSF6 -| STK3
RASSF1 -> STK3
PPP2CA group (PPP2CA, PPP2CB, PPP2R1A, PPP2R1B, PPP2R2A, PPP2R2B, PPP2R2C, PPP2R2D) -| STK3 (dephosphorylation)
PPP2CA group -> YAP1/WWTR1 (dephosphorylation)
the complex of PPP1CA/PPP1CB/PPP1CC + TP53BP2 -> YAP1/WWTR1 (dephosphorylation)
YAP1/WWTR1 => AREG; BIRC5; AFP; ITGB2; FGF1
the complex of SMAD4 + YAP1/WWTR1 + SMAD2/SMAD3 => SMAD7; SERPINE1; CCN2
GDF7 group (GDF7, AMH, BMP8A, GDF6, BMP2, BMP4, BMP5, BMP6, BMP7, BMP8B, GDF5) -> BMPR1A/BMPR1B/BMPR2
WNT16 group (WNT16, WNT4, WNT1, WNT2, WNT3, WNT5A, WNT6, WNT7A, WNT7B, WNT8A, WNT8B, WNT10B, WNT11, WNT2B, WNT9A, WNT9B, WNT10A, WNT5B, WNT3A) -> FZD10 group (FZD10, FZD2, FZD5, FZD3, FZD1, FZD4, FZD6, FZD7, FZD8, FZD9)
FZD10 group -> DVL1/DVL2/DVL3
the complex of CSNK1D/CSNK1E/TPTEP2-CSNK1E + DVL1/DVL2/DVL3 -| GSK3B
GSK3B -| the complex of CTNNB1 + APC2/APC + AXIN1/AXIN2 (phosphorylation)
the complex of WWTR1 + YWHAQ group (YWHAQ, YWHAB, YWHAE, YWHAG, YWHAH, YWHAZ) -| CSNK1D/CSNK1E/TPTEP2-CSNK1E
CTNNB1 -> LEF1 group (LEF1, TCF7, TCF7L2, TCF7L1)
the complex of SMAD1 + SMAD4 + YAP1 => ID1; ID2
the complex of LEF1 group + TEAD1 group + YAP1 => AXIN1/AXIN2; NKD1/NKD2; MYC; CCND1/CCND2/CCND3; SOX2; SNAI2; BIRC2/BIRC3/BIRC5
ACTB/ACTG1 -> STK3 (indirect effect)
CTNNA1/CTNNA2/CTNNA3 -> YWHAQ group
YWHAQ group --- YAP1/WWTR1

Genes:
PATJ (10207): PATJ crumbs cell polarity complex component [K06092]
TPTEP2-CSNK1E (102800317): TPTEP2-CSNK1E readthrough [K08960; EC 2.7.11.1]
APC2 (10297): APC regulator of Wnt signaling pathway 2 [K02085]
YAP1 (10413): Yes1 associated transcriptional regulator [K16687]
YWHAQ (10971): tyrosine 3-monooxygenase/tryptophan 5-monooxygenase activation protein theta [K16197]
RASSF1 (11186): Ras association domain family member 1 [K09850]
FZD10 (11211): frizzled class receptor 10 [K02842]
FRMD6 (122786): FERM domain containing 6 [K16822]
WTIP (126374): WT1 interacting protein [K16682]
CSNK1D (1453): casein kinase 1 delta [K08959; EC 2.7.11.1]
CSNK1E (1454): casein kinase 1 epsilon [K08960; EC 2.7.11.1]
CCN2 (1490): cellular communication network factor 2 [K06827]
CTNNA1 (1495): catenin alpha 1 [K05691]
CTNNA2 (1496): catenin alpha 2 [K05691]
CTNNB1 (1499): catenin beta 1 [K02105]
GDF7 (151449): growth differentiation factor 7 [K04664, K20013]
AMOT (154796): angiomotin [K16819]
RASSF6 (166824): Ras association domain family member 6 [K09854]
DLG1 (1739): discs large MAGUK scaffold protein 1 [K12076]
AFP (174): alpha fetoprotein [K16144]
DLG2 (1740): discs large MAGUK scaffold protein 2 [K12075]
DLG3 (1741): discs large MAGUK scaffold protein 3 [K12075, K21098]
DLG4 (1742): discs large MAGUK scaffold protein 4 [K11828]
DVL1 (1855): dishevelled segment polarity protein 1 [K02353]
DVL2 (1856): dishevelled segment polarity protein 2 [K02353]
DVL3 (1857): dishevelled segment polarity protein 3 [K02353]
FGF1 (2246): fibroblast growth factor 1 [K18496]
WWC1 (23286): WW and C2 domain containing 1 [K16685]
FBXW11 (23291): F-box and WD repeat domain containing 11 [K03362]
CRB1 (23418): crumbs cell polarity complex component 1 [K16681]
SCRIB (23513): scribble planar cell polarity protein [K16175]
FZD2 (2535): frizzled class receptor 2 [K02235]
WWTR1 (25937): WW domain containing transcription regulator 1 [K16820]
LATS2 (26524): large tumor suppressor kinase 2 [K08791; EC 2.7.11.1]
AMH (268): anti-Mullerian hormone [K04665]
BBC3 (27113): BCL2 binding component 3 [K10132]
GLI2 (2736): GLI family zinc finger 2 [K16798]
CRB2 (286204): crumbs cell polarity complex component 2 [K16681]
CTNNA3 (29119): catenin alpha 3 [K05691]
GSK3B (2932): glycogen synthase kinase 3 beta [K03083; EC 2.7.11.26]
APC (324): APC regulator of Wnt signaling pathway [K02085]
BIRC2 (329): baculoviral IAP repeat containing 2 [K16060]
BIRC3 (330): baculoviral IAP repeat containing 3 [K16060]
BIRC5 (332): baculoviral IAP repeat containing 5 [K08731]
ID1 (3397): inhibitor of DNA binding 1 [K04680]
ID2 (3398): inhibitor of DNA binding 2 [K04680, K17693]
BMP8A (353500): bone morphogenetic protein 8a [K16622]
ITGB2 (3689): integrin subunit beta 2 [K06464]
AREG (374): amphiregulin [K09782]
GDF6 (392255): growth differentiation factor 6 [K04664, K20012]
LLGL2 (3993): LLGL scribble cell polarity complex component 2 [K06094]
LLGL1 (3996): LLGL scribble cell polarity complex component 1 [K06094]
SMAD1 (4086): SMAD family member 1 [K04676]
SMAD2 (4087): SMAD family member 2 [K04500]
SMAD3 (4088): SMAD family member 3 [K04500, K23605]
SMAD4 (4089): SMAD family member 4 [K04501]
SMAD7 (4092): SMAD family member 7 [K19631]
MYC (4609): MYC proto-oncogene, bHLH transcription factor [K04377]
NF2 (4771): NF2, moesin-ezrin-radixin like (MERLIN) tumor suppressor [K16684]
SERPINE1 (5054): serpin family E member 1 [K03982]
PARD6A (50855): par-6 family cell polarity regulator alpha [K06093]
LEF1 (51176): lymphoid enhancer binding factor 1 [K04492]
WNT16 (51384): Wnt family member 16 [K01558]
WNT4 (54361): Wnt family member 4 [K00408]
PPP1CA (5499): protein phosphatase 1 catalytic subunit alpha [K06269; EC 3.1.3.16]
PPP1CB (5500): protein phosphatase 1 catalytic subunit beta [K06269; EC 3.1.3.16]
PPP1CC (5501): protein phosphatase 1 catalytic subunit gamma [K06269; EC 3.1.3.16]
PPP2CA (5515): protein phosphatase 2 catalytic subunit alpha [K04382; EC 3.1.3.16]
PPP2CB (5516): protein phosphatase 2 catalytic subunit beta [K04382; EC 3.1.3.16]
PPP2R1A (5518): protein phosphatase 2 scaffold subunit Aalpha [K03456]
PPP2R1B (5519): protein phosphatase 2 scaffold subunit Abeta [K03456]
PPP2R2A (5520): protein phosphatase 2 regulatory subunit Balpha [K04354]
PPP2R2B (5521): protein phosphatase 2 regulatory subunit Bbeta [K04354]
PPP2R2C (5522): protein phosphatase 2 regulatory subunit Bgamma [K04354]
MOB1A (55233): MOB kinase activator 1A [K06685]
PRKCI (5584): protein kinase C iota [K06069; EC 2.7.11.13]
PPP2R2D (55844): protein phosphatase 2 regulatory subunit Bdelta [K04354]
PRKCZ (5590): protein kinase C zeta [K06069, K18952; EC 2.7.11.13, 2.7.11.13]
PARD3 (56288): par-3 family cell polarity regulator [K04237]
CCND1 (595): cyclin D1 [K04503]
ACTB (60): actin beta [K05692]
SAV1 (60485): salvador family WW domain containing protein 1 [K16686]
PALS1 (64398): protein associated with LIN7 1, MAGUK p55 family member [K06091]
BMP2 (650): bone morphogenetic protein 2 [K04662, K21283]
BMP4 (652): bone morphogenetic protein 4 [K04662]
BMP5 (653): bone morphogenetic protein 5 [K04663]
BMP6 (654): bone morphogenetic protein 6 [K16620]
BMP7 (655): bone morphogenetic protein 7 [K16621]
BMP8B (656): bone morphogenetic protein 8b [K16622]
BMPR1A (657): bone morphogenetic protein receptor type 1A [K04673; EC 2.7.11.30]
BMPR1B (658): bone morphogenetic protein receptor type 1B [K13578; EC 2.7.11.30]
BMPR2 (659): bone morphogenetic protein receptor type 2 [K04671; EC 2.7.11.30]
SNAI2 (6591): snail family transcriptional repressor 2 [K05706]
SOX2 (6657): SRY-box transcription factor 2 [K16796]
STK3 (6788): serine/threonine kinase 3 [K04412]
TCF7 (6932): transcription factor 7 [K02620]
TCF7L2 (6934): transcription factor 7 like 2 [K04491]
TEAD1 (7003): TEA domain transcription factor 1 [K09448]
TEAD4 (7004): TEA domain transcription factor 4 [K09448]
TEAD3 (7005): TEA domain transcription factor 3 [K09448]
TGFB1 (7040): transforming growth factor beta 1 [K13375]
TGFB2 (7042): transforming growth factor beta 2 [K13376]
TGFB3 (7043): transforming growth factor beta 3 [K13377]
TGFBR1 (7046): transforming growth factor beta receptor 1 [K04674; EC 2.7.11.30]
TGFBR2 (7048): transforming growth factor beta receptor 2 [K04388; EC 2.7.11.30]
ACTG1 (71): actin gamma 1 [K05692]
TP53BP2 (7159): tumor protein p53 binding protein 2 [K16823]
TP73 (7161): tumor protein p73 [K10148]
WNT1 (7471): Wnt family member 1 [K03209]
WNT2 (7472): Wnt family member 2 [K00182]
WNT3 (7473): Wnt family member 3 [K00312]
WNT5A (7474): Wnt family member 5A [K00444]
WNT6 (7475): Wnt family member 6 [K00445]
WNT7A (7476): Wnt family member 7A [K00572]
WNT7B (7477): Wnt family member 7B [K00572]
WNT8A (7478): Wnt family member 8A [K00714]
WNT8B (7479): Wnt family member 8B [K00714]
WNT10B (7480): Wnt family member 10B [K01357]
WNT11 (7481): Wnt family member 11 [K01384]
WNT2B (7482): Wnt family member 2B [K00182]
WNT9A (7483): Wnt family member 9A [K01064]
WNT9B (7484): Wnt family member 9B [K01064]
YWHAB (7529): tyrosine 3-monooxygenase/tryptophan 5-monooxygenase activation protein beta [K16197]
YWHAE (7531): tyrosine 3-monooxygenase/tryptophan 5-monooxygenase activation protein epsilon [K06630]
YWHAG (7532): tyrosine 3-monooxygenase/tryptophan 5-monooxygenase activation protein gamma [K16198]
YWHAH (7533): tyrosine 3-monooxygenase/tryptophan 5-monooxygenase activation protein eta [K16198]
YWHAZ (7534): tyrosine 3-monooxygenase/tryptophan 5-monooxygenase activation protein zeta [K16197]
FZD5 (7855): frizzled class receptor 5 [K02375]
FZD3 (7976): frizzled class receptor 3 [K02329]
FRMD1 (79981): FERM domain containing 1 [K16821]
WNT10A (80326): Wnt family member 10A [K01357]
WNT5B (81029): Wnt family member 5B [K00444]
GDF5 (8200): growth differentiation factor 5 [K04664]
AXIN1 (8312): axin 1 [K02157]
AXIN2 (8313): axin 2 [K04385]
FZD1 (8321): frizzled class receptor 1 [K02432]
FZD4 (8322): frizzled class receptor 4 [K02354]
FZD6 (8323): frizzled class receptor 6 [K02376]
FZD7 (8324): frizzled class receptor 7 [K02432]
FZD8 (8325): frizzled class receptor 8 [K02375]
FZD9 (8326): frizzled class receptor 9 [K02842]
TCF7L1 (83439): transcription factor 7 like 1 [K04490]
PARD6G (84552): par-6 family cell polarity regulator gamma [K06093]
PARD6B (84612): par-6 family cell polarity regulator beta [K06093]
TEAD2 (8463): TEA domain transcription factor 2 [K09448]
AJUBA (84962): ajuba LIM protein [K16682]
NKD1 (85407): NKD inhibitor of Wnt signaling pathway 1 [K03213]
NKD2 (85409): NKD inhibitor of Wnt signaling pathway 2 [K03213]
CCND2 (894): cyclin D2 [K10151]
BTRC (8945): beta-transducin repeat containing E3 ubiquitin protein ligase [K03362]
CCND3 (896): cyclin D3 [K10152]
WNT3A (89780): Wnt family member 3A [K00312]
LIMD1 (8994): LIM domain containing 1 [K16682]
LATS1 (9113): large tumor suppressor kinase 1 [K08791; EC 2.7.11.1]
DLG5 (9231): discs large MAGUK scaffold protein 5 [K24050]
MOB1B (92597): MOB kinase activator 1B [K06685]
CDH1 (999): cadherin 1 [K05689]

This pathway is Hippo signaling pathway - Homo sapiens (human).
KEGG pathway hsa04390
Class: Environmental Information Processing > Signal transduction

Hippo signaling is an evolutionarily conserved signaling pathway that controls organ size from flies to humans. In humans and mice, the pathway consists of the MST1 and MST2 kinases, their cofactor Salvador and LATS1 and LATS2. In response to high cell densities, activated LATS1/2 phosphorylates the transcriptional coactivators YAP and TAZ, promoting its cytoplasmic localization, leading to cell apoptosis and restricting organ size overgrowth. When the Hippo pathway is inactivated at low cell density, YAP/TAZ translocates into the nucleus to bind to the transcription enhancer factor (TEAD/TEF) family of transcriptional factors to promote cell growth and proliferation. YAP/TAZ also interacts with other transcriptional factors or signaling molecules, by which Hippo pathway-mediated processes are interconnected with those of other key signaling cascades, such as those mediated by TGF-beta and Wnt growth factors.

Diseases:
Loeys-Dietz syndrome (H00800)
Sveinsson chorioretinal atrophy (SCRA) (H01180)
Rienhoff syndrome (H01385)
Neurofibromatosis type 2 (H01438)

Drugs:
Fostriecin sodium (USAN); Pamrevlumab (USAN/INN)

References:
Schroeder MC and Halder G. Regulation of the Hippo pathway by cell architecture and mechanical signals. Semin Cell Dev Biol 23:803-11 (2012) doi:10.1016/j.semcdb.2012.06.001
Zhao B et al. The Hippo pathway in organ size control, tissue regeneration and stem cell self-renewal. Nat Cell Biol 13:877-83 (2011) doi:10.1038/ncb2303
Mauviel A et al. Integrating developmental signals: a Hippo in the (path)way. Oncogene 31:1743-56 (2012) doi:10.1038/onc.2011.363
Zhao B et al. Hippo signaling at a glance. J Cell Sci 123:4001-6 (2010) doi:10.1242/jcs.069070
Zhao B et al. The Hippo-YAP pathway in organ size control and tumorigenesis: an updated version. Genes Dev 24:862-74 (2010) doi:10.1101/gad.1909210
Tremblay AM and Camargo FD. Hippo signaling in mammalian stem cells. Semin Cell Dev Biol 23:818-26 (2012) doi:10.1016/j.semcdb.2012.08.001
Halder G and Johnson RL. Hippo signaling: growth control and beyond. Development 138:9-22 (2011) doi:10.1242/dev.045500
Ramos A and Camargo FD. The Hippo signaling pathway and stem cell biology. Trends Cell Biol 22:339-46 (2012) doi:10.1016/j.tcb.2012.04.006
Pan D. The hippo signaling pathway in development and cancer. Dev Cell 19:491-505 (2010) doi:10.1016/j.devcel.2010.09.011
Bao Y et al. Mammalian Hippo pathway: from development to cancer and beyond. J Biochem 149:361-79 (2011) doi:10.1093/jb/mvr021
Zhao B et al. The Hippo-YAP pathway: new connections between regulation of organ size and cancer. Curr Opin Cell Biol 20:638-46 (2008) doi:10.1016/j.ceb.2008.10.001
Chan SW et al. The Hippo pathway in biological control and cancer development. J Cell Physiol 226:928-39 (2011) doi:10.1002/jcp.22435
Zeng Q and Hong W. The emerging role of the hippo pathway in cell contact inhibition, organ size control, and cancer development in mammals. Cancer Cell 13:188-92 (2008) doi:10.1016/j.ccr.2008.02.011
Badouel C et al. Herding Hippos: regulating growth in flies and man. Curr Opin Cell Biol 21:837-43 (2009) doi:10.1016/j.ceb.2009.09.010
Buttitta LA and Edgar BA. How size is controlled: from Hippos to Yorkies. Nat Cell Biol 9:1225-7 (2007) doi:10.1038/ncb1107-1225
Liu AM et al. Regulators of mammalian Hippo pathway in cancer. Biochim Biophys Acta 1826:357-64 (2012) doi:10.1016/j.bbcan.2012.05.006
Fausti F et al. Hippo and rassf1a Pathways: A Growing Affair. Mol Biol Int 2012:307628 (2012) doi:10.1155/2012/307628
Halder G et al. Transduction of mechanical and cytoskeletal cues by YAP and TAZ. Nat Rev Mol Cell Biol 13:591-600 (2012) doi:10.1038/nrm3416
Varelas X and Wrana JL. Coordinating developmental signaling: novel roles for the Hippo pathway. Trends Cell Biol 22:88-96 (2012) doi:10.1016/j.tcb.2011.10.002
Schlegelmilch K et al. Yap1 acts downstream of alpha-catenin to control epidermal proliferation. Cell 144:782-95 (2011) doi:10.1016/j.cell.2011.02.031
